Ap3d1 (MGI:MGI:107734)
Organism: Mus musculus
Type: Gene Ontology causal activity model

Annotated activities:
- Ap3d1 acts causally upstream of or within protein localization to organelle (occurs in brain; primary input Slc17a7) [mutant phenotype: PMID 15860731]
- Ap3d1 acts causally upstream of or within positive regulation of NK T cell differentiation [mutant phenotype: PMID 14557411]
- Ap3d1 acts causally upstream of or within antigen processing and presentation, exogenous lipid antigen via MHC class Ib [mutant phenotype: PMID 14557411]
- Ap3d1 acts causally upstream of or within vesicle-mediated transport [author statement supported by traceable reference: PMID 9714600]
- Ap3d1 acts causally upstream of or within antigen processing and presentation [mutant phenotype: PMID 14557411]
- Ap3d1 acts causally upstream of or within intracellular protein transport [mutant phenotype: PMID 14557411]
- Ap3d1 acts causally upstream of or within synaptic vesicle membrane organization (occurs in brain) [mutant phenotype: PMID 15860731]
Other statements:
- Ap3d1 (located in axon (part of corpus striatum)) [direct assay: PMID 20089890]
- Ap3d1 (located in axon (part of dentate gyrus)) [direct assay: PMID 20089890]
- Ap3d1 (located in terminal bouton (part of corpus striatum)) [direct assay: PMID 20089890]
- Ap3d1 (located in terminal bouton (part of dentate gyrus)) [direct assay: PMID 20089890]
- Ap3d1 (located in trans-Golgi network) [author statement supported by traceable reference: PMID 9714600]